Identified enzymes and associated fermentative pathways in Nannochloropsis sp
Metabolic changes and biochemical degradation during dark anoxic incubation of Nannochloropsis: implications for low-energy microalgal cell rupture. Bhagya Yatipanthalawa, et al. Bioprocess Biosyst Eng. 2025 Jun 9;48(8). PMC12234632, F5

Identified enzymes and associated fermentative pathways in Nannochloropsis sp. under dark anoxia. Fermentative end products associated with the identified pathways are indicated by red boxes, with filled orange boxes representing end products that were detected during dark anoxic incubation of Nannochloropsis sp. in our previous study [8]. PPDK Pyruvate phosphate dikinase, PDH Pyruvate dehydrogenase, PYC Pyruvate carboxylase, ACS Acetate synthase, ACDC Acetyl CoA deacylase, ADH Aldehyde dehydrogenase, AcDH Alcohol Dehydrogenase, ALAT Alanine aminotransferase, CS Citrate synthase, ME malic enzyme, OGDH oxoglutarate dehydrogenase, SCL Succinyl CoA lyase, SDH Succinate dehydrogenase, FHy fumarate hydratase, MDH Malate dehydrogenase, AAT Aspartate aminotransferase, LDH Lactate dehydrogenase. Green: significantly increased. Grey: increased but not significantly. Orange: decreased but not significantly Black: not found
